A KEGG ortholog group

Functional classification
KEGG Orthology (KO) > Not Included in Pathway or Brite > Unclassified: metabolism > Enzymes with EC numbers
Enzymes > 5. Isomerases > 5.3  Intramolecular oxidoreductases > 5.3.99  Other intramolecular oxidoreductases > 5.3.99.12  this ortholog

This ortholog is lachrymatory-factor synthase.
KEGG ortholog K25586
Symbol: LFS
EC: 5.3.99.12

Cross-references
GO: 0102929

References
Eady CC et al. Silencing onion lachrymatory factor synthase causes a significant change in the sulfur secondary metabolite profile. Plant Physiol 147:2096-106 (2008) doi:10.1104/pp.108.123273
Kubec R et al. Applications of direct analysis in real time-mass spectrometry (DART-MS) in Allium chemistry. (Z)-butanethial S-oxide and 1-butenyl thiosulfinates and their S-(E)-1-butenylcysteine S-oxide precursor from Allium siculum. J Agric Food Chem 58:1121-8 (2010) doi:10.1021/jf903733e
